methyl parathion degradation in Streptomyces coelicolor A3(2)
Subsystem of Sco-GEM, a genome-scale metabolic model of Streptomyces coelicolor A3(2). It holds 1 reaction and 1 gene.
The model file names no subsystems; reactions are grouped by the subsystem or pathway that their identifiers have in BiGG, VMH, KEGG or MetaCyc, so a group may be only a fragment of its pathway.

1. methyl parathion hydrolase (MPAHYD), EC 3.1.8.1
   H2O + methylparathion => 4-nitrophenol + dimethylthiophosphate + 2 H+  (cytoplasm)
   Genes: G_SCO0130